# CHO1, CDP-diacylglycerol-serine O-phosphatidyltransferase (Saccharomyces cerevisiae S288c)

Lipid-related gene in the LIPID MAPS Proteome Database (LMP007251). Gene ID 856748. UniProt P08456.

Synonyms: PSS1
EC Number: 2.7.8.8
Catalytic Activity: CDP-diacylglycerol + L-serine = CMP + (3-sn- phosphatidyl)-L-serine.
Pathway: Phospholipid metabolism; phosphatidylethanolamine biosynthesis; phosphatidylethanolamine from CDP-diacylglycerol: step 1/2.
Similarity: Belongs to the CDP-alcohol phosphatidyltransferase class-I family
Similarity: Belongs to the CDP-alcohol phosphatidyltransferase class-I family. {ECO:0000305}.
Subcellular Location: Microsome membrane; Multi-pass membrane protein. Endoplasmic reticulum membrane; Multi-pass membrane protein. Mitochondrion outer membrane; Multi-pass membrane protein.
KEGG pathways: Glycerophospholipid metabolism; Glycine, serine and threonine metabolism; Metabolic pathways; Phosphatidylethanolamine (PE) biosynthesis, PA => PS => PE
BioCyc pathways: phosphatidylethanolamine biosynthesis I
GO function: CDP-diacylglycerol-serine O-phosphatidyltransferase activity (IDA)
GO process: phosphatidylethanolamine biosynthetic process (IEA); phosphatidylserine biosynthetic process (IDA)
GO component: integral component of membrane (IDA); mitochondrial outer membrane (IDA)
Domains: CDP-alcohol phosphatidyltransferase; CDP-diaglyc--ser_O-PTrfase; CDP-diaglyc--ser_O-PTrfase_fun